Organism: Homo sapiens

Regulation collected from pathway and interaction resources:
Binding partners, no direction known: NKAPD1 [HuRI, IntAct; PMID 25416956, 31515488, 32296183]; RBMY1A1 [HuRI, IntAct; PMID 21516116, 25416956, 31515488]

Intercellular roles and location: intracellular

Target: ZNF317
Identifier: Q96PQ6
Protein name: Zinc finger protein 317